Complex: Chromosomal passenger complex CPC (BIRC5, CDCA8, INCENP)
Species: Homo sapiens
Database: CORUM
Description: Yeast two hybrid analysis pointed out that Survivin and Borealin interact with the N-terminal 58 amino acids of INCENP and bind to each other. The authors showed that a ternary complex between Borealin, Survivin, and the first 58 amino acids of INCENP (INCENP1-58) exists in vivo. This subcomplex was found to be essential and sufficient for targeting to the centromere. Notably, AuroraB kinase, the enzymatic core of the CPC, was not required for centromere localization of the subcomplex.
Functions: mitotic cell cycle; chromosome, centromeric region; chromosome segregation; spindle assembly
Cell line: HeLa S3 cells
Purification: anti tag coimmunoprecipitation
Reference: PMID 16571674

Subunits (3):
- BIRC5 (baculoviral IAP repeat containing 5): Baculoviral IAP repeat-containing protein 5
- INCENP (inner centromere protein): Inner centromere protein
- CDCA8 (cell division cycle associated 8): Borealin
